Relations of Homo sapiens PPM1L in Comparative Toxicogenomics Database, through Pathway Commons
This database curates links between chemicals and genes. Its gene-to-gene pairs are inferred by rule, often only because both genes are linked to the same chemical, so the cited papers may not show a direct effect.

PPM1L has its expression controlled by CYP3A4 [PMID 33884520]; NOG [PMID 27188386].
PPM1L is affected by CGP 52608 [PMID 28238834]; aflatoxin B1 [PMID 27153756, 30157460]; aflatoxin M1 [PMID 30928695]; all-trans-retinoic acid [PMID 33167477]; atrazine [PMID 22378314]; benzo[a]pyrene [PMID 19770486, 21715664, 22228805, 23735875, 27901495, 32234424]; bisphenol A [PMID 27685785, 29097150, 31601247, 32145629, 33670352]; cisplatin [PMID 27392435]; cyclosporin A [PMID 20106945]; dorsomorphin [PMID 27188386]; methylmercury chloride [PMID 28001369]; nickel atom [PMID 24768652, 25583101]; paracetamol [PMID 29067470, 33387578]; perfluorononanoic acid [PMID 32588087]; perfluorooctanoic acid [PMID 36326898]; sodium arsenite [PMID 22714537, 28336213]; sunitinib [PMID 31533062]; testosterone [PMID 33359661]; urethane [PMID 28818685]; valproic acid [PMID 23179753, 24383497, 25192806, 26272509, 27188386, 28001369 and 1 more].
PPM1L is in a complex with RORA.